EC 4.1.1.33: diphosphomevalonate decarboxylase (BRENDA) (part 2 of 3)
Reaction: ATP + (R)-5-diphosphomevalonate = ADP + phosphate + isopentenyl diphosphate + CO2

Ki:
- 0.000049 mM for (R)-6-fluoromevalonate diphosphate (wild type enzyme, at 30°C in 100 mM HEPES-NaOH (pH 7.0)); Staphylococcus epidermidis [Barta 2011]
- 0.00005 mM for diphosphoglycolyl-L-proline (pH and temperature not specified in the publication); Staphylococcus epidermidis [Barta 2012]
- 0.000062 mM for 6-fluoromevalonate 5-diphosphate (wild type enzyme); Homo sapiens [Voynova 2008]
- 0.00023 mM for 6-fluoromevalonate diphosphate (pH 7.0, 30°C); Staphylococcus aureus [Addo 2016]
- 0.00058 mM for eriochrome black A (wild-type, substrate (R)-5-diphosphomevalonate, pH 7.0, 30°C); Staphylococcus epidermidis [Skaff 2015]
- 0.00059 mM for Eriochrome Black T (wild-type, substrate ATP, pH 7.0, 30°C); Staphylococcus epidermidis [Skaff 2015]
- 0.0012 mM for Eriochrome Black T (wild-type, substrate (R)-5-diphosphomevalonate, pH 7.0, 30°C); Staphylococcus epidermidis [Skaff 2015]
- 0.0018 mM for eriochrome black A (wild-type, substrate ATP, pH 7.0, 30°C); Staphylococcus epidermidis [Skaff 2015]
- 0.0023 mM for diphosphoglycolyl proline (wild type enzyme); Homo sapiens [Voynova 2008]
- 0.0027 mM for Eriochrome blue black (wild-type, substrate (R)-5-diphosphomevalonate, pH 7.0, 30°C); Staphylococcus epidermidis [Skaff 2015]
- 0.00302 mM for 2-fluoromevalonate 5-diphosphate (in 100 mM Tris buffer, pH 7.5, at 25°C); Rattus norvegicus [Qiu 2006b]
- 0.0043 mM for (R,S)-diphosphoglycolyl proline (wild type enzyme, at 30°C in 100 mM HEPES-NaOH (pH 7.0)); Staphylococcus epidermidis [Barta 2011]
- 0.0043 mM for 6-fluoromevalonate diphosphate (pH and temperature not specified in the publication); Staphylococcus epidermidis [Barta 2012]
- 0.0046 mM for P'-geranyl 2-fluoromevalonate 5-diphosphate (in 100 mM Tris buffer, pH 7.5, at 25°C); Rattus norvegicus [Qiu 2006b]
- 0.0068 mM for Eriochrome blue black (wild-type, substrate ATP, pH 7.0, 30°C); Staphylococcus epidermidis [Skaff 2015]
- 0.018 mM for diphosphoglycolylproline (mutant S120A, pH 7.0, 30°C); Saccharomyces cerevisiae [Krepkiy 2005]
- 0.034 mM for diphosphoglycolylproline (pH 7.0, 30°C); Staphylococcus aureus [Addo 2016]
- 0.066 mM for diphosphoglycolylproline (mutant S36A, pH 7.0, 30°C); Saccharomyces cerevisiae [Krepkiy 2005]
- 0.105 mM for diphosphoglycolylproline (wild-type, pH 7.0, 30°C); Saccharomyces cerevisiae [Krepkiy 2005]
- 1.429 mM for diphosphoglycolylproline (mutant S155A, pH 7.0, 30°C); Saccharomyces cerevisiae [Krepkiy 2005]
- 1.576 mM for diphosphoglycolylproline (mutant S153A, pH 7.0, 30°C); Saccharomyces cerevisiae [Krepkiy 2005]

IC50:
- 0.002 mM for P'-geranyl 3,5,8-trihydroxy-3-methyloctanate 8-diphosphate; Rattus norvegicus [Qiu 2006a]
- 0.0026 mM for (2E)-3,7-dimethylocta-2,6-dien-1-yl 2-(4-hydroxy-4-methyl-6-oxotetrahydro-2H-pyran-2-yl)ethyl diphosphate; Rattus norvegicus [Qiu 2006a]
- 0.0035 mM for Eriochrome Black T (wild-type, pH 7.0, 30°C); Staphylococcus epidermidis [Skaff 2015]
- 0.0035 mM for Eriochrome blue black (wild-type, pH 7.0, 30°C); Staphylococcus epidermidis [Skaff 2015]
- 0.005 mM for eriochrome black A (wild-type, pH 7.0, 30°C); Staphylococcus epidermidis [Skaff 2015]
- 0.0065 mM for (2E)-3,7-dimethylocta-2,6-dien-1-yl 4-(4-hydroxy-4-methyl-6-oxotetrahydro-2H-pyran-2-yl)butyl diphosphate; Rattus norvegicus [Qiu 2006a]
- 0.0075 mM for 2,2-difluoromevalonate 5-diphosphate; Rattus norvegicus [Qiu 2007]
- 0.02 mM for 3-ethyl-2-fluoro-3,5-dihydroxy-pentanate 5-diphosphate; Rattus norvegicus [Qiu 2007]
- 0.05 mM for 1-(diphosphenyloxy)-5-fluoro-3-methylpentan-3-ol; Rattus norvegicus [Qiu 2007]
- 0.06 mM for 4-(diphosphenyloxy)-2-methylbutan-2-ol; Rattus norvegicus [Qiu 2007]
- 0.08 mM for 1-(diphosphenyloxy)-3-methylpentan-3-ol; Rattus norvegicus [Qiu 2007]
- 0.12 mM for 1-(diphosphenyloxy)-3,4-dimethylpentan-3-ol; Rattus norvegicus [Qiu 2007]
- 0.14 mM for 4-(diphosphenyloxy)-2-phenylbutan-2-ol; Rattus norvegicus [Qiu 2007]

KM:
- 0.00053 mM for ATP; Rattus norvegicus [Qiu 2006b]
- 0.001 mM for (3R)-3-cyclopropyl-3-hydroxy-5-[[hydroxy(phosphonooxy)phosphoryl]oxy]pentanoic acid; Streptococcus pneumoniae [Lefurgy 2010]
- 0.0012 mM for diphosphomevalonate; Streptococcus pneumoniae [Lefurgy 2010]
- 0.0015 mM for (3R)-3-ethyl-3-hydroxy-5-[[hydroxy(phosphonooxy)phosphoryl]oxy]pentanoic acid; Streptococcus pneumoniae [Lefurgy 2010]
- 0.0017 mM for (3R)-3-hydroxy-3-(2-[[hydroxy(phosphonooxy)phosphoryl]oxy]ethyl)pent-4-enoic acid; Streptococcus pneumoniae [Lefurgy 2010]
- 0.0028 mM for (3R)-3-hydroxy-3-(2-[[hydroxy(phosphonooxy)phosphoryl]oxy]ethyl)hex-5-enoic acid; Streptococcus pneumoniae [Lefurgy 2010]
- 0.0029 mM for (3R)-3-hydroxy-3-(2-[[hydroxy(phosphonooxy)phosphoryl]oxy]ethyl)pent-4-ynoic acid; Streptococcus pneumoniae [Lefurgy 2010]
- 0.005 mM for (R,S)-5-diphosphomevalonate (mutant enzyme S192A, at 30°C in 100 mM HEPES-NaOH (pH 7.0)); Staphylococcus epidermidis [Barta 2011]
- 0.0063 mM for (3R)-3-hydroxy-3-(2-[[hydroxy(phosphonooxy)phosphoryl]oxy]ethyl)hex-4-ynoic acid; Streptococcus pneumoniae [Lefurgy 2010]
- 0.0091 mM for (R,S)-5-diphosphomevalonate (wild type enzyme, at 30°C in 100 mM HEPES-NaOH (pH 7.0)); Staphylococcus epidermidis [Barta 2011]
- 0.0093 mM for (R)-5-diphosphomevalonate (wild-type, pH 7.0, 30°C); Staphylococcus epidermidis [Skaff 2015]
- 0.01 mM for 5-diphosphomevalonate; Cymbopogon citratus [Lalitha 1985]
- 0.01 mM for mevalonate diphosphate (pH 7.2); Mus musculus [Michihara 2002]
- 0.0141 mM for 5-diphosphomevalonate; Gallus gallus [Alvear 1982, Cardemil 1985]
- 0.015 mM for ATP (mutant R193T, pH 7.0, 30°C); Staphylococcus epidermidis [Skaff 2015]
- 0.016 mM for (3R)-3-hydroxy-3-(2-[[hydroxy(phosphonooxy)phosphoryl]oxy]ethyl)-4-methylpentanoic acid; Streptococcus pneumoniae [Lefurgy 2010]
- 0.02 mM for 5-diphosphomevalonate; Rattus norvegicus [Toth 1996]
- 0.02 mM for 5-diphosphomevalonate (37000 MW enzyme form); Rattus norvegicus [Michihara 1997]
- 0.0227 mM for 5-diphosphomevalonate (45000 MW enzyme form); Rattus norvegicus [Michihara 1997]
- 0.0267 mM for ATP (wild-type, pH 7.0, 30°C); Staphylococcus epidermidis [Skaff 2015]
- 0.027 mM for (R)-5-diphosphomevalonate (mutant W153F, pH 7.0, 30°C); Staphylococcus epidermidis [Skaff 2015]
- 0.027 mM for ATP (wild type enzyme, at 30°C in 100 mM HEPES-NaOH (pH 7.0)); Staphylococcus epidermidis [Barta 2011]
- 0.0289 mM for 5-diphosphomevalonate (wild type enzyme, at 30°C); Homo sapiens [Voynova 2008]
- 0.029 mM for (3R)-3-hydroxy-3-(2-[[hydroxy(phosphonooxy)phosphoryl]oxy]ethyl)-5-methylhexanoic acid; Streptococcus pneumoniae [Lefurgy 2010]
- 0.029 mM for ATP (ATP in form of MnATP2-); Gallus gallus [Jabalquinto 1987]
- 0.036 mM for 5-diphosphomevalonate; Rattus norvegicus [Qiu 2006b]
- 0.036 mM for 5-diphosphomevalonate (wild type enzyme); Rattus norvegicus [Qiu 2007]
- 0.0377 mM for 5-diphosphomevalonate (pH 7.0, 30°C); Flavobacterium johnsoniae [Hayakawa 2017]
- 0.038 mM for (R)-5-diphosphomevalonate (mutant R193T, pH 7.0, 30°C); Staphylococcus epidermidis [Skaff 2015]
- 0.044 mM for ATP (mutant W153F, pH 7.0, 30°C); Staphylococcus epidermidis [Skaff 2015]
- 0.048 mM for ATP (ATP in form of CdATP2-); Gallus gallus [Jabalquinto 1987]
- 0.061 mM for ATP (ATP in form of MgATP2-); Saccharomyces cerevisiae [Krepkiy 2005]
- 0.061 mM for ATP (wild-type, pH 7.0, 30°C); Saccharomyces cerevisiae [Krepkiy 2005, Krepkiy 2004]
- 0.065 mM for ATP (ATP in form of MgATP2-); Saccharomyces cerevisiae [Krepkiy 2005]
- 0.065 mM for ATP (mutant S36A, pH 7.0, 30°C); Saccharomyces cerevisiae [Krepkiy 2005]
- 0.07 mM for ATP (mutant enzyme S192A, at 30°C in 100 mM HEPES-NaOH (pH 7.0)); Staphylococcus epidermidis [Barta 2011]
- 0.095 mM for 5-diphosphomevalonate (mutant S121A, pH 7.0, 30°C); Saccharomyces cerevisiae [Krepkiy 2005]
- 0.103 mM for 5-diphosphomevalonate (mutant D302N, pH 7.0, 30°C); Saccharomyces cerevisiae [Krepkiy 2004]
- 0.123 mM for 5-diphosphomevalonate (wild-type, pH 7.0, 30°C); Saccharomyces cerevisiae [Krepkiy 2005, Krepkiy 2004]
- 0.1257 mM for 5-diphosphomevalonate (mutant enzyme S162A, at 30°C); Homo sapiens [Voynova 2008]
- 0.144 mM for (R)-5-diphosphomevalonate (pH 8.0, temperature not specified in the publication); Bacopa monnieri [Abbassi 2015]
- 0.177 mM for 5-diphosphomevalonate (mutant K18M, pH 7.0, 30°C); Saccharomyces cerevisiae [Krepkiy 2004]
- 0.202 mM for ATP (ATP in form of MgATP2-); Gallus gallus [Jabalquinto 1987]
- 0.267 mM for 5-diphosphomevalonate (mutant S120A, pH 7.0, 30°C); Saccharomyces cerevisiae [Krepkiy 2005]
- 0.3 mM for ATP (mutant W19F, pH 7.0, 30°C); Staphylococcus epidermidis [Skaff 2015]
- 0.3 mM for GTP; Cymbopogon citratus [Lalitha 1985]
- 0.307 mM for 5-diphosphomevalonate (mutant S36A, pH 7.0, 30°C); Saccharomyces cerevisiae [Krepkiy 2005]
- 0.397 mM for 5-diphosphomevalonate (mutant D302A, pH 7.0, 30°C); Saccharomyces cerevisiae [Krepkiy 2004]
- 0.425 mM for 5-diphosphomevalonate (mutant enzyme N17A, at 30°C); Homo sapiens [Voynova 2008]
- 0.45 mM for ATP (1 mM ATP4- above that complexed at the substrate. MgATP2- deceases the Km from 0.45 mM to 0.15 mM); Sus scrofa [Chiew 1987]
- 0.45 mM for ATP (ATP in form of MgATP2-); Sus scrofa [Chiew 1987]
- 0.47 mM for CTP; Cymbopogon citratus [Lalitha 1985]
- 0.504 mM for ATP; Gallus gallus [Alvear 1982, Cardemil 1985]
- 0.525 mM for ATP (ATP in form of MgATP2-); Saccharomyces cerevisiae [Krepkiy 2005]
- 0.525 mM for ATP (mutant S120A, pH 7.0, 30°C); Saccharomyces cerevisiae [Krepkiy 2005]
- 0.53 mM for ATP (wild type enzyme); Rattus norvegicus [Qiu 2007]
- 0.69 mM for ATP (wild type enzyme, at 30°C); Homo sapiens [Voynova 2008]
- 0.71 mM for 5-diphosphomevalonate (45000 MW enzyme form); Rattus norvegicus [Toth 1996]
- 0.75 mM for 5-diphosphomevalonate (mutant enzyme K27A); Rattus norvegicus [Qiu 2007]
- 0.8 mM for ATP (37000 MW enzyme form); Rattus norvegicus [Michihara 1997]
- 0.888 mM for ATP (ATP in form of ZnATP2-); Gallus gallus [Jabalquinto 1987]
- 0.92 mM for 5-diphosphomevalonate (mutant enzyme R154A); Rattus norvegicus [Qiu 2007]
- 0.944 mM for 5-diphosphomevalonate (mutant S153A, pH 7.0, 30°C); Saccharomyces cerevisiae [Krepkiy 2005]
- 1.066 mM for ATP (mutant K18M, pH 7.0, 30°C); Saccharomyces cerevisiae [Krepkiy 2004]
- 1.3 mM for (R)-5-diphosphomevalonate (mutant W19F, pH 7.0, 30°C); Staphylococcus epidermidis [Skaff 2015]
- 1.386 mM for ATP (pH 8.0, temperature not specified in the publication); Bacopa monnieri [Abbassi 2015]
- 1.4 mM for ATP (mutant enzyme R154A); Rattus norvegicus [Qiu 2007]
- 1.592 mM for ATP (ATP in form of MgATP2-); Saccharomyces cerevisiae [Krepkiy 2005]
- 1.592 mM for ATP (mutant S155A, pH 7.0, 30°C); Saccharomyces cerevisiae [Krepkiy 2005]
- 1.66 mM for ATP; Cymbopogon citratus [Lalitha 1985]
- 1.87 mM for ATP (mutant enzyme K27A); Rattus norvegicus [Qiu 2007]
- 1.921 mM for 5-diphosphomevalonate (mutant S155A, pH 7.0, 30°C); Saccharomyces cerevisiae [Krepkiy 2005]
- 12.5 mM for 5-diphosphomevalonate (in presence of 4 mM MgCl2 and 3 mM ATP); Sus scrofa [Chiew 1987]
- 2.172 mM for ATP (ATP in form of MgATP2-); Saccharomyces cerevisiae [Krepkiy 2005]
- 2.172 mM for ATP (mutant S153A, pH 7.0, 30°C); Saccharomyces cerevisiae [Krepkiy 2005]
- 4.9 mM for ATP (mutant enzyme S162A, at 30°C); Homo sapiens [Voynova 2008]
- 7.7 mM for ATP (mutant enzyme N17A, at 30°C); Homo sapiens [Voynova 2008]

kcat:
- 0.000115 s-1 for 5-diphosphomevalonate (mutant S121A, pH 7.0, 30°C); Saccharomyces cerevisiae [Krepkiy 2005]
- 0.0022 s-1 for 5-diphosphomevalonate (mutant enzyme R161Q, at 30°C); Homo sapiens [Voynova 2008]
- 0.0058 s-1 for (R,S)-5-diphosphomevalonate (mutant enzyme S192A, at 30°C in 100 mM HEPES-NaOH (pH 7.0)); Staphylococcus epidermidis [Barta 2011]
- 0.018 s-1 for (3R)-3-hydroxy-3-(2-[[hydroxy(phosphonooxy)phosphoryl]oxy]ethyl)-4-methylpentanoic acid; Streptococcus pneumoniae [Lefurgy 2010]
- 0.024 s-1 for (3R)-3-hydroxy-3-(2-[[hydroxy(phosphonooxy)phosphoryl]oxy]ethyl)-5-methylhexanoic acid; Streptococcus pneumoniae [Lefurgy 2010]
- 0.15 s-1 for 5-diphosphomevalonate (mutant K18M, pH 7.0, 30°C); Saccharomyces cerevisiae [Krepkiy 2004]
- 0.2 s-1 for 5-diphosphomevalonate (mutant enzyme N17A, at 30°C); Homo sapiens [Voynova 2008]
- 0.21 s-1 for (3R)-3-hydroxy-3-(2-[[hydroxy(phosphonooxy)phosphoryl]oxy]ethyl)hex-4-ynoic acid; Streptococcus pneumoniae [Lefurgy 2010]
- 0.27 s-1 for (3R)-3-cyclopropyl-3-hydroxy-5-[[hydroxy(phosphonooxy)phosphoryl]oxy]pentanoic acid; Streptococcus pneumoniae [Lefurgy 2010]
- 0.39 s-1 for (3R)-3-hydroxy-3-(2-[[hydroxy(phosphonooxy)phosphoryl]oxy]ethyl)hex-5-enoic acid; Streptococcus pneumoniae [Lefurgy 2010]
- 0.61 s-1 for 5-diphosphomevalonate (mutant S120A, pH 7.0, 30°C); Saccharomyces cerevisiae [Krepkiy 2005]
- 0.65 s-1 for 5-diphosphomevalonate (mutant S155A, pH 7.0, 30°C); Saccharomyces cerevisiae [Krepkiy 2005]
- 1.14 s-1 for (R)-5-diphosphomevalonate (mutant W153F, pH 7.0, 30°C); Staphylococcus epidermidis [Skaff 2015]
- 1.3 s-1 for (3R)-3-ethyl-3-hydroxy-5-[[hydroxy(phosphonooxy)phosphoryl]oxy]pentanoic acid; Streptococcus pneumoniae [Lefurgy 2010]
- 1.3 s-1 for (3R)-3-hydroxy-3-(2-[[hydroxy(phosphonooxy)phosphoryl]oxy]ethyl)pent-4-ynoic acid; Streptococcus pneumoniae [Lefurgy 2010]
- 1.68 s-1 for 5-diphosphomevalonate (mutant S153A, pH 7.0, 30°C); Saccharomyces cerevisiae [Krepkiy 2005]
- 1.8 s-1 for (R)-5-diphosphomevalonate (mutant W19F, pH 7.0, 30°C); Staphylococcus epidermidis [Skaff 2015]
- 18.5 s-1 for 5-diphosphomevalonate (pH 7.0, 30°C); Flavobacterium johnsoniae [Hayakawa 2017]
- 2.1 s-1 for 5-diphosphomevalonate (mutant enzyme S162A, at 30°C); Homo sapiens [Voynova 2008]
- 3.2 s-1 for (3R)-3-hydroxy-3-(2-[[hydroxy(phosphonooxy)phosphoryl]oxy]ethyl)pent-4-enoic acid; Streptococcus pneumoniae [Lefurgy 2010]
- 3.35 s-1 for 5-diphosphomevalonate (mutant S36A, pH 7.0, 30°C); Saccharomyces cerevisiae [Krepkiy 2005]
- 30 s-1 for ATP (pH 8.0, temperature not specified in the publication); Bacopa monnieri [Abbassi 2015]
- 4.5 s-1 for 5-diphosphomevalonate (wild type enzyme, at 30°C); Homo sapiens [Voynova 2008]
- 4.9 s-1 for 5-diphosphomevalonate (wild-type, pH 7.0, 30°C); Saccharomyces cerevisiae [Krepkiy 2005, Krepkiy 2004]
- 40 s-1 for (R)-5-diphosphomevalonate (pH 8.0, temperature not specified in the publication); Bacopa monnieri [Abbassi 2015]
- 5.3 s-1 for (R)-5-diphosphomevalonate (wild-type, pH 7.0, 30°C); Staphylococcus epidermidis [Skaff 2015]
- 5.6 s-1 for diphosphomevalonate; Streptococcus pneumoniae [Lefurgy 2010]
- 5.9 s-1 for (R,S)-5-diphosphomevalonate (wild type enzyme, at 30°C in 100 mM HEPES-NaOH (pH 7.0)); Staphylococcus epidermidis [Barta 2011]
- 8.8 s-1 for (R)-5-diphosphomevalonate (mutant R193T, pH 7.0, 30°C); Staphylococcus epidermidis [Skaff 2015]

kcat/KM:
- 0.54 mM-1 s-1 for (3R)-3-hydroxy-3-(2-[[hydroxy(phosphonooxy)phosphoryl]oxy]ethyl)-4-methylpent-4-enoic acid; Streptococcus pneumoniae [Lefurgy 2010]
- 0.8 mM-1 s-1 for (3R)-3-hydroxy-3-(2-[[hydroxy(phosphonooxy)phosphoryl]oxy]ethyl)-5-methylhexanoic acid; Streptococcus pneumoniae [Lefurgy 2010]
- 1 mM-1 s-1 for (3R)-3-hydroxy-3-(2-[[hydroxy(phosphonooxy)phosphoryl]oxy]ethyl)-4-methylpentanoic acid; Streptococcus pneumoniae [Lefurgy 2010]
- 12 mM-1 s-1 for (3R)-3-hydroxy-3-(2-[[hydroxy(phosphonooxy)phosphoryl]oxy]ethyl)heptanoic acid; Streptococcus pneumoniae [Lefurgy 2010]
- 139 mM-1 s-1 for (3R)-3-hydroxy-3-(2-[[hydroxy(phosphonooxy)phosphoryl]oxy]ethyl)hex-5-enoic acid; Streptococcus pneumoniae [Lefurgy 2010]
- 1882 mM-1 s-1 for (3R)-3-hydroxy-3-(2-[[hydroxy(phosphonooxy)phosphoryl]oxy]ethyl)pent-4-enoic acid; Streptococcus pneumoniae [Lefurgy 2010]
- 22 mM-1 s-1 for ATP (pH 8.0, temperature not specified in the publication); Bacopa monnieri [Abbassi 2015]
- 270 mM-1 s-1 for (3R)-3-cyclopropyl-3-hydroxy-5-[[hydroxy(phosphonooxy)phosphoryl]oxy]pentanoic acid; Streptococcus pneumoniae [Lefurgy 2010]
- 277 mM-1 s-1 for (R)-5-diphosphomevalonate (pH 8.0, temperature not specified in the publication); Bacopa monnieri [Abbassi 2015]
- 33 mM-1 s-1 for (3R)-3-hydroxy-3-(2-[[hydroxy(phosphonooxy)phosphoryl]oxy]ethyl)hex-4-ynoic acid; Streptococcus pneumoniae [Lefurgy 2010]
- 448 mM-1 s-1 for (3R)-3-hydroxy-3-(2-[[hydroxy(phosphonooxy)phosphoryl]oxy]ethyl)pent-4-ynoic acid; Streptococcus pneumoniae [Lefurgy 2010]
- 4666 mM-1 s-1 for diphosphomevalonate; Streptococcus pneumoniae [Lefurgy 2010]
- 866 mM-1 s-1 for (3R)-3-ethyl-3-hydroxy-5-[[hydroxy(phosphonooxy)phosphoryl]oxy]pentanoic acid; Streptococcus pneumoniae [Lefurgy 2010]

Specific activity:
- improved mutants ScMDD1 (I145F) and ScMDD2 (R74H) produce 3 and 5.888 nmol/h * g cells, respectively, which are 19- and 38fold increases compared to the wild type 6xHis ScMDD; Saccharomyces cerevisiae [Gogerty 2010]
- 0.00000133 µmol/min/mg (wild-type, 6xHis tagged, produced in Escherichia coli, 37°C, pH 7.4); Saccharomyces cerevisiae [Gogerty 2010]
- 0.00015 µmol/min/mg (mutant S121A, pH 7.0, 30°C); Saccharomyces cerevisiae [Krepkiy 2005]
- 0.2327 µmol/min/mg; Mus musculus [Michihara 2002]
- 0.8 µmol/min/mg (mutant S120A, pH 7.0, 30°C); Saccharomyces cerevisiae [Krepkiy 2005]
- 0.85 µmol/min/mg (mutant S155A, pH 7.0, 30°C); Saccharomyces cerevisiae [Krepkiy 2005]
- 1.85 µmol/min/mg (mutant W153F, pH 7.0, 30°C); Staphylococcus epidermidis [Skaff 2015]
- 14.4 µmol/min/mg (mutant R193T, pH 7.0, 30°C); Staphylococcus epidermidis [Skaff 2015]
- 2.19 µmol/min/mg (mutant S153A, pH 7.0, 30°C); Saccharomyces cerevisiae [Krepkiy 2005]
- 3 µmol/min/mg (mutant W19F, pH 7.0, 30°C); Staphylococcus epidermidis [Skaff 2015]
- 36.7 µmol/min/mg (pH 8.0, temperature not specified in the publication); Bacopa monnieri [Abbassi 2015]
- 4.36 µmol/min/mg (mutant S36A, pH 7.0, 30°C); Saccharomyces cerevisiae [Krepkiy 2005]
- 6.26 µmol/min/mg; Gallus gallus [Alvear 1982]
- 6.4 µmol/min/mg (pH 7.0, 30°C, recombinant enzyme); Saccharomyces cerevisiae [Krepkiy 2004]
- 6.4 µmol/min/mg (wild-type, pH 7.0, 30°C); Saccharomyces cerevisiae [Krepkiy 2005]
- 8.6 µmol/min/mg (wild-type, pH 7.0, 30°C); Staphylococcus epidermidis [Skaff 2015]

Function:
- the conserved aspartate residue, Asp281, shows inability for proton abstraction. Substrate-complex structures of DMD and M3K (EC 2.7.1.185), overview; Saccharolobus solfataricus [Motoyama 2017]
- malfunction (site-directed mutagenesis on Asp281 creates mutants that only show diphosphomevalonate 3-kinase activity, demonstrating that the residue is required in the process of phosphate elimination/decarboxylation, rather than in the preceding phosphorylation step); Saccharolobus solfataricus [Motoyama 2017]
- metabolism (the enzyme catalyzes a reaction of the classical mevalonate pathway); Saccharolobus solfataricus [Nishimura 2013]
- metabolism (the enzyme is implicated in latex metabolism. Rubber yields and/or yield characteristics are not significantly correlated with enzyme expression levels); Hevea brasiliensis [Wu 2018]
- physiological function (gene is able to complement the growth defect of a Saccharomyces cervisiae mevalonete diphosphate decarboxylase mutant on YGPal medium); Ganoderma lucidum [Shi 2012]
- physiological function (gene is able to functionally complement mevalonate 5-diphosphate decarboxylase deletion mutants in the yeast Saccharomyces cerevisiae); Catharanthus roseus [Simkin 2011]
- physiological function (investigation of the role of mevalonate diphospho decarboxylase in viral replication); Homo sapiens [Rothwell 2009]
- physiological function (the biosynthesis of isopentenyl diphosphate, a fundamental precursor for isoprenoids, via the mevalonate pathway is completed by diphosphomevalonate decarboxylase. This enzyme catalyzes the formation of isopentenyl diphosphate through the ATP-dependent phosphorylation of the 3-hydroxyl group of (R)-5-diphosphomevalonate followed by decarboxylation coupled with the elimination of the 3-phosphate group. Involvement of a long predicted intermediate, (R)-3-phospho-5-diphosphomevalonate, in the reaction of the enzyme); Saccharolobus solfataricus [Motoyama 2017]

Expression:
- down-regulated (MPD mRNA expression in liver and MPD protein in brain of stroke-prone spontaneously hypertensive rats is significantly reduced); Rattus norvegicus [Michihara 2010]
- up-regulated (mechanical wounding, as well as exogenous ethephon and methyl jasmonate treatment, significantly upregulates expression in the latex); Hevea brasiliensis [Wu 2017]
- up-regulated (the transcriptional level for mevalonate-5-pyrophosphate decarboxylase is highest at 100 microM methyl jasmonate where it is approximately 2fold higher than the control sample); Ganoderma lucidum [Ren 2010]
- up-regulated (treatment with methyl jasmonate induces gene expression); Ganoderma lucidum [Shi 2012]

Localisation:
- cytosol; Mus musculus, Homo sapiens, Cavia porcellus [Michihara 2002, Hogenboom 2004, Michihara 2008, Shimatani 2009]
- cytosol (37000 Da and 45000 Da enzyme species); Rattus norvegicus [Michihara 2001c]
- cytosol (exclusively); Cymbopogon citratus [Lalitha 1985]
- cytosol (predominantly located in); Rattus norvegicus [Michihara 2001b]
- cytosol (predominantly located in cytosol); Mus musculus [Michihara 2003c]
- endoplasmic reticulum (located in the cisternae of the endoplasmic reticulum, small vacuoles from endoplasmic reticulum); Euphorbia helioscopia [Chai 2017]
- peroxisome; Rattus norvegicus, Catharanthus roseus [Qiu 2006b, Simkin 2011]
- peroxisome (contains a small amount of the 45000 Da enzyme species, but not the 37000 Da species. The 45000 Da enzyme species is localized in the matrix); Rattus norvegicus [Michihara 2001c]

Source tissue:
- B-16 cell; Mus musculus [Michihara 2008]
- B16-F10 cell; Mus musculus [Michihara 2008]
- bark; Hevea brasiliensis [Wu 2017]
- brain; Rattus norvegicus, Mus musculus, Cavia porcellus [Michihara 2001a, Michihara 2003a, Wang 2008, Shimatani 2009, Michihara 2010]
- cerebral cortical neuron; Rattus norvegicus [Wang 2008]
- fibroblast; Homo sapiens [Hogenboom 2004]
- flower (most highly expressed in female flowers); Hevea brasiliensis [Wu 2017]
- heart; Mus musculus, Rattus norvegicus [Michihara 2003a, Michihara 2010]
- heart (low activity); Rattus norvegicus [Michihara 2001a]
- HEK-293 cell; Homo sapiens [Hogenboom 2004]
- HeLa cell; Homo sapiens [Nunez 1997]
- hepatocyte; Rattus norvegicus [Michihara 2001b]
- intestine (activity changes considerably under different dietary situations); Gallus gallus [Iglesias 1989]
- intestine (epithelium); Gallus gallus [Iglesias 1989]
- kidney; Rattus norvegicus [Michihara 2010]
- kidney (high activity); Mus musculus [Michihara 2003a]
- kidney (in female rat the activity is lower than in male rat); Rattus norvegicus [Jabalquinto 1981]
- kidney (low activity); Rattus norvegicus [Michihara 2001a]
- kidney (the relative amount of mevalonate pyrophosphate decarboxylase in kidney is higher than in rats and similar to in mice); Cavia porcellus [Shimatani 2009]
- latex; Hevea brasiliensis [Wu 2017]
- laticifer (located in cytoplasm of laticifers); Euphorbia helioscopia [Chai 2017]
- leaf; Arachis hypogaea, Ginkgo biloba, Hevea brasiliensis [Lalitha 1985, Pang 2006, Wu 2017]
- leaf (constitutively expressed in roots, stems and leaves); Euphorbia helioscopia [Chai 2017]
- leaf (seasonal variations in activity, maximal activity in hot summer months, in the cold winter months the activity cannot be detected); Cymbopogon citratus [Lalitha 1985]
- leaf (strongly expressed in leaves); Hevea brasiliensis [Wu 2018]
- liver; Gallus gallus, Sus scrofa, Rattus norvegicus, Mus musculus, Homo sapiens [Alvear 1982, Jabalquinto 1983, Cardemil 1985, Chiew 1987, Jabalquinto 1987, Iyengar 1986, Gonzalez-Pacanowska 1986, Toth 1996, Alvear 1989, Hulcher 1991, Michihara 2001a, Michihara 2001c, Michihara 2002, Michihara 2003b, Hogenboom 2004, Qiu 2006b, Qiu 2007, Michihara 2015]
- liver (decrease in activity when rats are fasted, fed with a diet containing 2% cholesterol or made diabetic, increase in activity when the animals are fed with a diet containing 3% cholestyramine); Rattus norvegicus [Jabalquinto 1981]
- liver (from animals fed a diet containing cholestyramine and pravastin); Rattus norvegicus [Michihara 1997]
- liver (high activity, marked induction of MDP in liver by provastatin is responsible for the tissue-specific effect of pravastatin); Mus musculus [Michihara 2003a]
- liver (highest expression in liver); Rattus norvegicus [Michihara 2010]
- liver (in female rats the activity is higher than in male animals); Rattus norvegicus [Jabalquinto 1981]
- liver (lower activity of mevalonate-diphosphate decarboxylase is responsible for the reduced cholesterol biosynthesis in the liver of stroke-prone spontaneously hypertensive rat); Rattus norvegicus [Sawamura 1992]
- liver (mevalonate pyrophosphate decarboxylase in the liver is higher than in other tissues); Cavia porcellus [Shimatani 2009]
- lung; Mus musculus, Rattus norvegicus [Michihara 2003a, Michihara 2010]
- lung (low activity); Rattus norvegicus [Michihara 2001a]
- melanoma cell (B16F10); Mus musculus [Michihara 2003c]
- mycelium; Ganoderma lucidum [Shi 2012]
- mycelium (low level of transcript); Ganoderma lucidum [Shi 2012]
- primary culture; Rattus norvegicus [Wang 2008]
- primordium (transcript level is 54fold higher than in mycelium); Ganoderma lucidum [Shi 2012]
- root; Ginkgo biloba [Pang 2006]
- root (constitutively expressed in roots, stems and leaves); Euphorbia helioscopia [Chai 2017]
- root (hairy root); Panax ginseng [Kim 2014]
- seedling; Pisum sativum, Arachis hypogaea, Vigna radiata, Oryza sativa [Lalitha 1985]
- shoot (the expression level in latex decreases progressively from the first, second, fourth, and third leaf stories of young shoots); Hevea brasiliensis [Wu 2017]

References:
[Alvear 1982] Alvear, M.; Jabalquinto, A.M.; Eyzaguirre, J.; Cardemil, E. Purification and characterization of avian liver mevalonate-5-pyrophosphate decarboxylase (1982), Biochemistry, 21, 4646-4650.
[Jabalquinto 1983] Jabalquinto, A.M.; Eyzaguirre, J.; Cardemil, E. Evidence of essential arginyl residues in chicken liver mevalonate-5-pyrophosphate decarboxylase (1983), Arch. Biochem. Biophys., 225, 338-343.
[Cardemil 1985] Cardemil, E.; Jabalquinto, A.M. Mevalonate 5-pyrophosphate decarboxylase from chicken liver (1985), Methods Enzymol., 110, 86-92.
[Jabalquinto 1981] Jabalquinto, A.M.; Cardemil, E. The effect of diabetes, nutritional factors, and sex on rat liver and kidney mevalonate kinase, mevalonate-5-phosphate kinase, and mevalonate-5-pyrophosphate decarboxylase (1981), Arch. Biochem. Biophys., 210, 132-139.
[Lalitha 1985] Lalitha, R.; George, R.; Ramasarma, T. Mevalonate decarboxylation in lemon grass leaves (1985), Phytochemistry, 24, 2569-2571.
[Chiew 1987] Chiew, Y.E.; O'Sullivan, W.J.; Lee, Ch.S. Studies on pig liver mevalonate-5-diphosphate decarboxylase (1987), Biochim. Biophys. Acta, 916, 271-278.
[Jabalquinto 1987] Jabalquinto, A.M.; Cardemil, E. Kinetic effect of ATP, divalent metal ions and pH on chicken liver mevalonate 5-diphosphate decarboxylase (1987), Biochim. Biophys. Acta, 916, 172-178.
[Iyengar 1986] Iyengar, R.; Cardemil, E.; Frey, P.A. Mevalonate-5-diphosphate decarboxylase: stereochemical course of ATP-dependent phosphorylation of mevalonate 5-diphosphate (1986), Biochemistry, 25, 4693-4698.
[Gonzalez-Pacanowska 1986] Gonzalez-Pacanowska, D.; Marco, C.; Garcia-Martinez, J.; Garcia-Peregrin, E. Effects of different nutritional conditions on chick liver mevalonate-activating enzymes (1986), Biochim. Biophys. Acta, 875, 605-609.
[Nunez 1997] Nunez, A.; Castillo, M.; Iglesias, J.; Martinez-Cayuela, M.; Gonzales-Pacanowska, D.; Garcia-Peregrin, E. Regulation of mevalonate 5-pyrophosphate decarboxylase in HeLa cells. Inhibition of enzymatic protein synthesis by serum lipoproteins (1997), Int. J. Biochem. Cell Biol., 29, 1037-1041.
[Toth 1996] Toth, M.J.; Huwyler, L.; Park, J. Purification of rat liver mevalonate pyrophosphate decarboxylase (1996), Prep. Biochem. Biotechnol., 26, 47-51.
[Michihara 1997] Michihara, A.; Sawamura, M.; Nara, Y.; Ikeda, K.; Yamori, Y. Purification and characterization of two mevalonate pyrophosphate decarboxylases from rat liver: a novel molecular species of 37 kDa (1997), J. Biochem., 122, 647-654.
[Alvear 1989] Alvear, M.; Jabalquinto, A.M.; Cardemil, E. Inactivation of chicken liver mevalonate 5-diphosphate decarboxylase by sulfhydryl-directed reagents: evidence of a functional dithiol (1989), Biochim. Biophys. Acta, 994, 7-11.
[Hulcher 1991] Hulcher, F.H. Modification of the radiochemical assay of rat liver mevalonate-5-diphosphate decarboxylase and induction and stabilization of the activity (1991), Biochem. Biophys. Res. Commun., 181, 1449-1455.
[Sawamura 1992] Sawamura, M.; Nara, Y.; Yamori, Y. Liver mevalonate 5-pyrophosphate decarboxylase is responsible for reduced serum cholesterol in stroke-prone spontaneously hypertensive rat (1992), J. Biol. Chem., 267, 6051-6055.
[Iglesias 1989] Iglesias, J.; Gonzalez-Pacanowska, D.; Marco, C.; Garcia-Peregrin, E. Regulation of mevalonate 5-pyrophosphate decarboxylase in isolated cells from chick intestinal epithelium (1989), Biochem. J., 260, 333-337.
[Michihara 2001a] Michihara, A.; Akasaki, K.; Yamori, Y.; Tsuji, H. Tissue distribution of a major mevalonate pyrophosphate decarboxylase in rats (2001), Biol. Pharm. Bull., 24, 1231-1234.
[Michihara 2001b] Michihara, A.; Sawamura, M.; Yamori, Y.; Akasaki, K.; Tsuji, H. Mevalonate pyrophosphate decarboxylase is predominantly located in the cytosol of rat hepatocytes (2001), Biol. Pharm. Bull., 24, 1235-1240.
[Michihara 2001c] Michihara, A.; Sawamura, M.; Yamori, Y.; Akasaki, K.; Tsuji, H. Difference in subcellular distribution between 45- and 37-kDa mevalonate pyrophosphate decarboxylase in rat liver (2001), Biol. Pharm. Bull., 24, 1347-1350.
[Michihara 2002] Michihara, A.; Akasaki, K.; Yamori, Y.; Tsuji, H. Purification and characterization of mouse mevalonate pyrophosphate decarboxylase (2002), Biol. Pharm. Bull., 25, 302-306.
[Michihara 2003a] Michihara, A.; Akasaki, K.; Yamori, Y.; Tsuji, H. Change in the protein level of mevalonate pyrophosphate decarboxylase in tissues of mouse by pravastatin (2003), Biol. Pharm. Bull., 26, 1082-1085.
[Michihara 2003b] Michihara, A.; Sawamura, M.; Yamori, Y.; Akasaki, K.; Tsuji, H. Probucol decreases mevalonate pyrophosphate decarboxylase in the rat liver (2003), Biol. Pharm. Bull., 26, 1484-1486.
[Michihara 2003c] Michihara, A.; Akasaki, K.; Yamori, Y.; Tsuji, H. Subcellular distribution of mouse mevalonate pyrophosphate decarboxylase (2003), Biol. Pharm. Bull., 26, 579-584.
[Hogenboom 2004] Hogenboom, S.; Tuyp, J.J.M.; Espeel, M.; Koster, J.; Wanders, R.J.A.; Waterham, H.R. Human mevalonate pyrophosphate decarboxylase is localized in the cytosol (2004), Mol. Genet. Metab., 81, 216-224.
[Krepkiy 2005] Krepkiy, D.V.; Miziorko, H.M. Investigation of the functional contributions of invariant serine residues in yeast mevalonate diphosphate decarboxylase (2005), Biochemistry, 44, 2671-2677.
[Krepkiy 2004] Krepkiy, D.; Miziorko, H.M. Identification of active site residues in mevalonate diphosphate decarboxylase: implications for a family of phosphotransferases (2004), Protein Sci., 13, 1875-1881.
[Qiu 2006a] Qiu, Y.; Li, D. Bifunctional inhibitors of mevalonate kinase and mevalonate 5-diphosphate decarboxylase (2006), Org. Lett., 8, 1013-1016.
[Qiu 2006b] Qiu, Y.; Li, D. Inhibition of mevalonate 5-diphosphate decarboxylase by fluorinated substrate analogs (2006), Biochim. Biophys. Acta, 1760, 1080-1087.
[Qiu 2007] Qiu, Y.; Gao, J.; Guo, F.; Qiao, Y.; Li, D. Mutation and inhibition studies of mevalonate 5-diphosphate decarboxylase (2007), Bioorg. Med. Chem. Lett., 17, 6164-6168.
[Pang 2006] Pang, Y.; Shen, G.; Berges, T.; Cardier, H.; Wu, W.; Sun, X.; Tang, K. Molecular cloning, characterization and heterologous expression in Saccharomyces cerevisiae of a mevalonate diphosphate decarboxylase cDNA from Ginkgo biloba (2006), Physiol. Plant., 127, 19-27.
[Wang 2008] Wang, Y.; Muneton, S.; Sjoevall, J.; Jovanovic, J.N.; Griffiths, W.J. The effect of 24S-hydroxycholesterol on cholesterol homeostasis in neurons: quantitative changes to the cortical neuron proteome (2008), J. Proteome Res., 7, 1606-1614.
[Voynova 2008] Voynova, N.E.; Fu, Z.; Battaile, K.P.; Herdendorf, T.J.; Kim, J.J.; Miziorko, H.M. Human mevalonate diphosphate decarboxylase: characterization, investigation of the mevalonate diphosphate binding site, and crystal structure (2008), Arch. Biochem. Biophys., 480, 58-67.
[Michihara 2008] Michihara, A.; Morita, S.; Toda, K.; Akasaki, K.; Tsuji, H. Mevalonate pyrophosphate decarboxylase is predominantly located in the cytosol of both B16 and B16F10 cells in mouse melanoma treated with lovastatin (2008), J. Health Sci., 54, 216-223.
[Shimatani 2009] Shimatani, M.; Michihara, A.; Akasaki, K. Tissue distribution of mevalonate pyrophosphate decarboxylase in guinea pig (2009), Biol. Pharm. Bull., 32, 1476-1479.
[Ren 2010] Ren, A.; Qin, L.; Shi, L.; Dong, X.; Mu, D.S.; Li, Y.X.; Zhao, M.W. Methyl jasmonate induces ganoderic acid biosynthesis in the basidiomycetous fungus Ganoderma lucidum (2010), Biores. Technol., 101, 6785-6790.
[Lefurgy 2010] Lefurgy, S.T.; Rodriguez, S.B.; Park, C.S.; Cahill, S.; Silverman, R.B.; Leyh, T.S. Probing ligand-binding pockets of the mevalonate pathway enzymes from Streptococcus pneumoniae (2010), J. Biol. Chem., 285, 20654-20663.
[Rothwell 2009] Rothwell, C.; Lebreton, A.; Young Ng, C.; Lim, J.Y.; Liu, W.; Vasudevan, S.; Labow, M.; Gu, F.; Gaither, L.A. Cholesterol biosynthesis modulation regulates dengue viral replication (2009), Virology, 389, 8-19.
[Gogerty 2010] Gogerty, D.S.; Bobik, T.A. Formation of isobutene from 3-hydroxy-3-methylbutyrate by diphosphomevalonate decarboxylase (2010), Appl. Environ. Microbiol., 76, 85004-8010.
[Barta 2011] Barta, M.L.; Skaff, D.A.; McWhorter, W.J.; Herdendorf, T.J.; Miziorko, H.M.; Geisbrecht, B.V. Crystal structures of Staphylococcus epidermidis mevalonate diphosphate decarboxylase bound to inhibitory analogs reveal new insight into substrate binding and catalysis (2011), J. Biol. Chem., 286, 23900-23910.
[Michihara 2010] Michihara, A.; Shimatani, M.; Akasaki, K. Comparison of the gene expression levels of mevalonate pyrophosphate decarboxylase between stroke-prone spontaneously hypertensive and Wistar Kyoto rats (2010), J. Health Sci., 56, 733-737.
[Nishimura 2013] Nishimura, H.; Azami, Y.; Miyagawa, M.; Hashimoto, C.; Yoshimura, T.; Hemmi, H. Biochemical evidence supporting the presence of the classical mevalonate pathway in the thermoacidophilic archaeon Sulfolobus solfataricus (2013), J. Biochem., 153, 415-420.
[Barta 2012] Barta, M.L.; McWhorter, W.J.; Miziorko, H.M.; Geisbrecht, B.V. Structural basis for nucleotide binding and reaction catalysis in mevalonate diphosphate decarboxylase (2012), Biochemistry, 51, 5611-5621.
[Shi 2012] Shi, L.; Qin, L.; Xu, Y.; Ren, A.; Fang, X.; Mu, D.; Tan, Q.; Zhao, M. Molecular cloning, characterization, and function analysis of a mevalonate pyrophosphate decarboxylase gene from Ganoderma lucidum (2012), Mol. Biol. Rep., 39, 6149-6159.
[Simkin 2011] Simkin, A.J.; Guirimand, G.; Papon, N.; Courdavault, V.; Thabet, I.; Ginis, O.; Bouzid, S.; Giglioli-Guivarch, N.; Clastre, M. Peroxisomal localisation of the final steps of the mevalonic acid pathway in planta (2011), Planta, 234, 903-914.
[Kim 2014] Kim, Y.K.; Kim, Y.B.; Uddin, M.R.; Lee, S.; Kim, S.U.; Park, S.U. Enhanced triterpene accumulation in Panax ginseng hairy roots overexpressing mevalonate-5-pyrophosphate decarboxylase and farnesyl pyrophosphate synthase (2014), ACS Synth. Biol., 3, 773-779 .
[Skaff 2015] Skaff, D.A.; McWhorter, W.J.; Geisbrecht, B.V.; Wyckoff, G.J.; Miziorko, H.M. Inhibition of bacterial (R)-5-diphosphomevalonate decarboxylase by eriochrome compounds (2015), Arch. Biochem. Biophys., 566, 1-6 .
[Hayakawa 2017] Hayakawa, H.; Sobue, F.; Motoyama, K.; Yoshimura, T.; Hemmi, H. Identification of enzymes involved in the mevalonate pathway of Flavobacterium johnsoniae (2017), Biochem. Biophys. Res. Commun., 487, 702-708 .
[Michihara 2015] Michihara, A.; Ide, N.; Mizutani, Y.; Okamoto, M.; Uchida, M.; Matsuoka, H.; Akasaki, K. Involvement of microRNA214 and transcriptional regulation in reductions in mevalonate pyrophosphate decarboxylase mRNA levels in stroke-prone spontaneously hypertensive rat livers (2015), Biosci. Biotechnol. Biochem., 79, 1759-1770 .
[Chai 2017] Chai, J.; Wang, D.; Peng, Y.; Zhao, X.; Zhang, Q.; Li, P.; Fang, X.; Wang, M.; Cai, X. Molecular cloning, expression and immunolocalization analysis of diphosphomevalonate decarboxylase involved in terpenoid biosynthesis from Euphorbia helioscopia L. (2017), Biotechnol. Biotechnol. Equip., 31, 1106-1115 .
[Abbassi 2015] Abbassi, S.J.; Vishwakarma, R.K.; Patel, P.; Kumari, U.; Khan, B.M. Bacopa monniera recombinant mevalonate diphosphate decarboxylase Biochemical characterization (2015), Int. J. Biol. Macromol., 79, 661-668 .
[Addo 2016] Addo, J.; Skaff, D.; Miziorko, H. Active site binding modes of inhibitors of Staphylococcus aureus mevalonate diphosphate decarboxylase from docking and molecular dynamics simulations (2016), J. Mol. Model., 22, 1-18 .
[Wu 2017] Wu, C.; Li, Y.; Nie, Z.; Dai, L.; Kang, G.; Zeng, R. Molecular cloning and expression analysis of the mevalonate diphosphate decarboxylase gene from the latex of Hevea brasiliensis (2017), Tree Genet. Genomes, 13, 22 .
[Wu 2018] Wu, C.; Lan, L.; Li, Y.; Nie, Z.; Zeng, R. The relationship between latex metabolism gene expression with rubber yield and related traits in Hevea brasiliensis (2018), BMC Genomics, 19, 897 .
[Motoyama 2017] Motoyama, K.; Unno, H.; Hattori, A.; Takaoka, T.; Ishikita, H.; Kawaide, H.; Yoshimura, T.; Hemmi, H. A single amino acid mutation converts (R)-5-diphosphomevalonate decarboxylase into a kinase (2017), J. Biol. Chem., 292, 2457-2469 .